Role and research progress of the MET signalling pathway in targeted therapy for osteosarcoma
The role and research progress of the MET signalling pathway in targeted therapy for osteosarcoma. Qilong Su, et al. Oncol Rev. 2025;19(NA). PMC12209371, F1

HGF, Hepatocyte growth factor; MET, A receptor tyrosine kinase proto-oncogene; P: Phosphorylation; STAT3, Signal transducer activator transcription factor 3; RAS/RAF/MEK/ERK pathway, Rat sarcoma virus (RAS)/Rapidly accelerated fibrosarcoma (RAF)/Mitogen-activated protein kinase kinase(MEK)/Extracellular signal-regulated kinase(ERK) signaling pathway; PI3K/AKT/mTOR pathway, Phosphoinositide 3-kinase (PI3K)/AKT/Mammalian target of rapamycin (mTOR); β-catenin, β-catenin is a core transcriptional regulator of the Wnt/β-catenin signaling pathway; MACC1, Metastasis-associated in colon cancer-1 (By Figdraw 2.0)

Text mining of the figure suggests these Homo sapiens genes: HGF, MACC1, CTNNB1, STAT3, MTOR
